Relations of Homo sapiens LINC02346 in Comparative Toxicogenomics Database, through Pathway Commons

LINC02346 is affected by 4,4'-sulfonyldiphenol [PMID 31601247]; aflatoxin B1 [PMID 30157460]; bisphenol A [PMID 31601247]; fulvestrant [PMID 31601247].